Respiratory nitrate reductase 1 beta chain (narH, b1225, UniProt P11349); also called Nitrate reductase A subunit beta, Quinol-nitrate oxidoreductase subunit beta

Organism: Escherichia coli K-12 MG1655
EC: 1.7.5.1
Location: Cell membrane; Peripheral membrane protein
General function: Involved in iron-sulfur cluster binding
Specific function: The nitrate reductase enzyme complex allows E.coli to use nitrate as an electron acceptor during anaerobic growth. The beta chain is an electron transfer unit containing four cysteine clusters involved in the formation of iron-sulfur centers. Electrons are transferred from the gamma chain to the molybdenum cofactor of the alpha subunit

Reactions:
Nitrite + Acceptor + Water <=> Nitrate + Reduced acceptor
2 Ferricytochrome c + Nitrite + Water <=> Nitrate + 2 Ferrocytochrome c + 2 Hydrogen ion
Nitrate + cytochrome c nitrite reductase <=> Nitrite + cytochrome c nitrite reductase + Water
Selenate + 2 Hydrogen ion + 2 Electron => Selenite + Water
Nitrate + 2 Hydrogen ion + a menaquinol => Nitrite + Water + a menaquinone
2 Hydrogen ion + Menaquinol 8 + Nitrate => Water + Menaquinone 8 + Nitrite + 2 Hydrogen ion

Pathways:
Microbial metabolism in diverse environments (ec01120); Nitrogen metabolism (ec00910)

Metabolites:
Ferricytochrome c; Ferrocytochrome c; Hydrogen ion; Menaquinol 8; Nitrate; Nitrite; Selenate; Selenite; Ubiquinol-8; Ubiquinone-8; Water

Gene Ontology:
Component: macromolecular complex; nitrate reductase complex; protein complex
Function: catalytic activity; nitrate reductase activity; oxidoreductase activity; oxidoreductase activity, acting on other nitrogenous compounds as donors
Process: metabolic process; nitrate metabolic process; nitrogen compound metabolic process; oxidation reduction

References:
PMID 8388253, PMID 8383531, PMID 12910261, PMID 2674654, PMID 9278503, PMID 1321049, PMID 8664273, PMID 16738553, PMID 14725769, PMID 8905232, PMID 9516445, PMID 2832376, PMID 3053688